PIN2 (SGD:S000005630)
Organism: Saccharomyces cerevisiae S288C
Type: Gene Ontology causal activity model

Annotated activities:
- PIN2 has no recorded molecular function [GO_REF:0000015]
- PIN2 has no recorded biological process [GO_REF:0000015]
Other statements:
- PIN2 (located in cellular bud neck) [PMID 24656818]
- PIN2 (located in fungal-type vacuole membrane) [PMID 26928762]
- PIN2 (located in plasma membrane) [PMID 24656818]